Carteolol Action Pathway
Source: PathBank, through Pathway Commons. Organism: Homo sapiens.
These relations were computed from reaction records, so a cited paper may support only one of the underlying steps.

Relations between its molecules:
- Each of ABCC8, ABCC9, KCNA5, KCND3, KCNE1, KCNE2, KCNH2, KCNIP2, KCNJ11, KCNJ2, KCNJ3, KCNJ4, KCNJ5, KCNJ8, KCNK1, KCNQ1 catalyses a step that precedes the step catalysed by ATP1A1, ATP1A2, ATP1A3, ATP1A4, ATP1B1, ATP1B2, ATP1B3, FXYD2 [PMID 2430951, 2477373, 2559024, 2838329, 8798450, 8918259 and 64 more]; HCN4.
- Each of ALG10B, SNTA1, SNTB1, SNTB2 catalyses a step that precedes the step catalysed by ATP1A1, ATP1A2, ATP1A3, ATP1A4, ATP1B1, ATP1B2, ATP1B3, FXYD2, HCN4.
- Each of ATP1A1, ATP1A2, ATP1A3, ATP1A4, ATP1B1, ATP1B2, ATP1B3, FXYD2 catalyses a step that precedes the step catalysed by ABCC8, ABCC9, KCNA5, KCND3, KCNE1, KCNE2, KCNH2, KCNIP2, KCNJ11, KCNJ2, KCNJ3, KCNJ4, KCNJ5, KCNJ8, KCNK1, KCNQ1 [PMID 2430951, 2477373, 2559024, 2838329, 8798450, 8918259 and 64 more]; ALG10B, SNTA1, SNTB1, SNTB2; DLG1, SCN5A, SCNN1A, SCNN1B, SCNN1D, SCNN1G [PMID 1309946, 1325650, 2430951, 2477373, 2559024, 2838329 and 51 more]; SLC8A1 [PMID 1374913, 2430951, 2477373, 2559024, 2838329, 8021246 and 12 more].
- Each of CACNA1C, CACNA2D2, CACNB1, TRPV5 catalyses a step that precedes the step catalysed by RYR2; SLC8A1 [PMID 1309948, 1374913, 2457808, 2844759, 5961668, 6218823 and 54 more].
- Each of CACNA1G, CACNA1H catalyses a step that precedes the step catalysed by RYR2, SLC8A1.
- Each of DLG1, SCN5A, SCNN1A, SCNN1B, SCNN1D, SCNN1G catalyses a step that precedes the step catalysed by ATP1A1, ATP1A2, ATP1A3, ATP1A4, ATP1B1, ATP1B2, ATP1B3, FXYD2 [PMID 1309946, 1325650, 2430951, 2477373, 2559024, 2838329 and 51 more]; HCN4.
- HCN4 catalyses a step that precedes the step catalysed by ABCC8, ALG10B, DLG1, KCNA5, KCND3, KCNE1, KCNE2, KCNH2, KCNIP2, KCNJ2, KCNJ3, KCNJ4, KCNJ5, KCNJ8, KCNK1, KCNQ1, SCN5A, SCNN1A, SCNN1B, SCNN1D, SCNN1G, SLC8A1, SNTA1, SNTB1, SNTB2; ABCC9, KCNJ11 [PMID 9023774, 9230439, 9452476, 9831708, 10025409, 10219239 and 55 more].
- SLC8A1 catalyses a step that precedes the step catalysed by ATP1A1, ATP1A2, ATP1A3, ATP1A4, ATP1B1, ATP1B2, ATP1B3, FXYD2 [PMID 1374913, 2430951, 2477373, 2559024, 2838329, 8021246 and 12 more]; CACNA1C, CACNA2D2, CACNB1, TRPV5 [PMID 1309948, 1374913, 2457808, 2844759, 5961668, 6218823 and 54 more]; CACNA1G, CACNA1H, HCN4.
- Each of ABCC8, ABCC9, KCNA5, KCND3, KCNE1, KCNE2, KCNH2, KCNIP2, KCNJ11, KCNJ2, KCNJ3, KCNJ4, KCNJ5, KCNJ8, KCNK1, KCNQ1 controls transport of the chemical potassium(1+) [PMID 9023774, 9230439, 9452476, 9831708, 10025409, 10219239 and 51 more].
- Each of ALG10B, DLG1 controls transport of the chemical potassium(1+).
- Each of ATP1A1, ATP1A2, ATP1A3, ATP1A4, ATP1B1, ATP1B2, ATP1B3 controls transport of the chemical sodium(1+) [PMID 2430951, 2477373, 2559024, 2838329, 8798450, 8918259 and 7 more]; potassium(1+) [PMID 2430951, 2477373, 2559024, 2838329, 8798450, 8833915 and 10 more].
- Each of CACNA1C, CACNA2D2 controls transport of the chemical calcium(2+) [PMID 1309948, 2457808, 2844759, 5961668, 6218823, 7641683 and 63 more].
- Each of CACNA1G, CACNA1H controls transport of the chemical calcium(2+).
- Each of CACNB1, TRPV5 controls transport of the chemical calcium(2+) [PMID 1309948, 2457808, 2844759, 5961668, 6218823, 8107964 and 49 more].
- FXYD2 controls transport of the chemical potassium(1+), sodium(1+) [PMID 2430951, 2477373, 2559024, 2838329, 8798450, 8918259 and 7 more].
- HCN4 controls transport of the chemical sodium(1+); potassium(1+) [PMID 9023774, 9230439, 9452476, 9831708, 10025409, 10219239 and 51 more].
- RYR2 controls transport of the chemical calcium(2+) [PMID 2298749, 2321095, 2536303, 7588753, 8809036, 9395096 and 10 more].
- Each of SCN5A, SCNN1A, SCNN1B, SCNN1D, SCNN1G controls transport of the chemical sodium(1+) [PMID 1309946, 1325650, 7720699, 8626462, 8987816, 9037075 and 38 more].
- SLC8A1 controls transport of the chemical calcium(2+), sodium(1+) [PMID 1374913, 8021246, 12406570, 20298697, 26421717].
- Each of SNTA1, SNTB1, SNTB2 controls transport of the chemical sodium(1+).
- Found in complexes with one another: ATP1A1, ATP1A2, ATP1A3, ATP1A4, ATP1B1, ATP1B2, ATP1B3, FXYD2 [PMID 14681455, 18075585, 19542013, 21228272, 25772291, 35803952 and 1 more].
- Found in complexes with one another: ABCC8, ABCC9, KCNJ11, KCNJ8 [PMID 9182806, 9382894, 9488482, 9831708, 10194514, 14681455 and 6 more].
- Found in complexes with one another: SCN5A, SNTA1, SNTB1, SNTB2 [PMID 14681455, 19899002, 29068540].
- Found in complexes with one another: ALG10B, KCNE2, KCNH2 [PMID 10219239, 14681455].
- Found in complexes with one another: CACNA1C, CACNA2D2, CACNB1.
- Found in complexes with one another: CACNA1G, CACNA1H.
- Found in complexes with one another: DLG1, KCNA5.
- Found in complexes with one another: KCND3, KCNIP2.
- Found in complexes with one another: KCNE1, KCNQ1 [PMID 12623297, 14681455, 20974964, 25037568].
- Found in complexes with one another: KCNJ2, KCNJ4.
- Found in complexes with one another: KCNJ3, KCNJ5 [PMID 9478984, 9765280, 14681455].
- Found in complexes with one another: TPM1, TPM2.

Genes (45): ABCC8, ABCC9, ALG10B, ATP1A1, ATP1A2, ATP1A3, ATP1A4, ATP1B1, ATP1B2, ATP1B3, CACNA1C, CACNA1G, CACNA1H, CACNA2D2, CACNB1, DLG1, FXYD2, HCN4, KCNA5, KCND3, KCNE1, KCNE2, KCNH2, KCNIP2, KCNJ11, KCNJ2, KCNJ3, KCNJ4, KCNJ5, KCNJ8, KCNK1, KCNQ1, RYR2, SCN5A, SCNN1A, SCNN1B, SCNN1D, SCNN1G, SLC8A1, SNTA1, SNTB1, SNTB2, TPM1, TPM2, TRPV5
Small molecules (3): calcium(2+); potassium(1+); sodium(1+)